PSMA7 (proteasome (prosome, macropain) subunit, alpha type, 7)
Signalling relations curated in SPIKE. Organism: Homo sapiens.

Upstream: ABL1 inhibits (-) PSMA7 by phosphorylation [Liu 2006, PMID 16678104] [Colicelli 2010, PMID 20841568]
Interacts with: PRKN (IP) [PMID 15987638]; ATG5 (Y2H) [PMID 17145710, 17353931]; ACTR6 (Y2H) [PMID 17145710, 17353931]; HIF1A [PMID 11389899]; PSMA2 (Y2H) [PMID 15225636, 17145710]; XBP1 [PMID 19941857]; EPB41 (Y2H) [PMID 17145710, 17353931]; PSMB7 (IP) [PMID 15987638]; PSMB3 (Y2H) [PMID 17948026]; PSMA7 [PMID 15225636]; PSMA7 [PMID 15225636]; PSMD13 (IP) [PMID 17353931]; PSMD4 (IP) [PMID 16990800]; GABARAPL2 (Y2H) [PMID 17145710, 17353931]; PSMA3 (IP) [PMID 15225636, 16713569]; POMP (Y2H) [PMID 17948026]; PRKAB1 (Y2H) [PMID 17145710, 17353931]; IKBKE (Y2H) [PMID 17145710, 17353931]; PSMA5 [PMID 15225636]; EIF1B (Y2H) [PMID 17145710]; PSMA1 (IP) [PMID 14733938, 15225636, 16713569]; PSMA6 (Y2H) [PMID 14733938, 15225636, 17145710]; KLHL8 (IP) [PMID 16713569]; MCC (Y2H) [PMID 17145710]; NME2 (Y2H) [PMID 17145710, 17353931]
Interacts with: HLA-B (Y2H) [PMID 17145710, 17353931]; TIMP2 (Y2H) [PMID 17145710, 17353931]; PSMA4 (Y2H) [PMID 14733938, 15225636, 17145710]; RIPK2 (Y2H) [PMID 17145710, 17353931]